Possible Homo sapiens genes, matched automatically to the figure's text: PIK3CA, PIK3CG, PIK3R3, PIK3R4, PIK3CB, PIK3CD, PIK3R5, PIK3R6, AKT2, AKT3, AKT1, MTOR, BAD, NFKB1, NFKB2, REL, RELA, RELB, SETD2

Caption: The role of PI3K/Akt in inflammation-induced tumor angiogenesis. Inflammation-induced cytokines and ROS activate PI3K/Akt signaling. Subsequently, PI3K/Akt increases the transcription of HIF-1 to promote VEGF expression by activating mTOR and p70S6K1. ENOS is a downstream effector element for PI3K/Akt, phosphorylated eNOS triggers the production of NO in endothelial cells. NO upregulates the expression of HIF-1 and VEGF, and promotes further angiogenesis by elevating endothelial cell motility. TNF promotes the phosphorylation of proapoptotic Bcl-2 family member BAD by activating PI3K/Akt pathway, which leads to the failure of BAD to inhibit the activity of survival protein Bcl-2 or Bcl-xl.
Paper: Unraveling the molecular mechanisms between inflammation and tumor angiogenesis. Wenwen Zhou, et al. Am J Cancer Res. 2021;11(2):301-317. PMC7868762, F3
Pathway figure: PI3K/Akt in inflammation-induced tumor angiogenesis
